Curated chemical-gene interactions, Comparative Toxicogenomics Database
Organism: Ovis aries

The compound results in decreased expression of protein:
- INS (PMID 8582860)

Compound: chromium tripicolinate (MeSH C079689)
